Cyclophosphamide Pharmacogenomic Variation in Cancer Treatment and Its Effect on Bioactivation and Pharmacokinetics
Cyclophosphamide Pharmacogenomic Variation in Cancer Treatment and Its Effect on Bioactivation and Pharmacokinetics. Ibrahim El-Serafi, et al. Adv Pharmacol Pharm Sci. 2024;2024(NA). PMC11223907, F1

Cyclophosphamide mechanism of action on DNA showing the inter- and intrastrand crosslinks that cause DNA damage and trigger apoptosis in cancer cells (a) and its metabolic pathway showing its bioactivation from a prodrug to an active agent and its terminal cytotoxic metabolites (b)

Candidate Homo sapiens genes, from OCR of the figure and alias matching: CYP2C19, CYP3A4, CYP2C9
